Translocon-associated protein subunit gamma (gene SSR3, UniProt Q9UNL2, HMDBP08012, locus 3q25.31); also called SSR-gamma, Signal sequence receptor subunit gamma, TRAP-gamma

Organism: Homo sapiens
Location: Endoplasmic reticulum membrane; Multi-pass membrane protein
General function: Involved in cotranslational protein targeting to membrane
Specific function: TRAP proteins are part of a complex whose function is to bind calcium to the ER membrane and thereby regulate the retention of ER resident proteins
Domains: TRAP-gamma (PF07074)

Associated metabolites:
Calcium

Gene Ontology:
Component: cell part; sec61 translocon complex; translocon complex; integral to endoplasmic reticulum membrane; intrinsic to endoplasmic reticulum membrane; intrinsic to organelle membrane; intrinsic to membrane; membrane part; macromolecular complex; protein complex
Process: intracellular protein transport; protein targeting; protein transport; protein targeting to membrane; cotranslational protein targeting to membrane; transport; establishment of localization

References:
PMID 14702039, PMID 15489334, PMID 18669648, PMID 18691976, PMID 17081983